# phosphogluconate 2-dehydrogenase
EC 1.1.1.43
Class: Oxidoreductases > Acting on the CH-OH group of donors > With NAD+ or NADP+ as acceptor
Systematic name: 6-phospho-D-gluconate:NAD(P)+ 2-oxidoreductase
Also called: 6-phosphogluconic dehydrogenase; phosphogluconate dehydrogenase; gluconate 6-phosphate dehydrogenase; 6-phosphogluconate dehydrogenase (NAD+); 2-keto-6-phosphogluconate reductase

Reaction
6-phospho-D-gluconate + NAD(P)+ = 6-phospho-2-dehydro-D-gluconate + NAD(P)H + H+

Reactions in KEGG
6-Phospho-D-gluconate + NAD+ <=> 6-Phospho-2-dehydro-D-gluconate + NADH + H+ (R02032)
6-Phospho-D-gluconate + NADP+ <=> 6-Phospho-2-dehydro-D-gluconate + NADPH + H+ (R02034)

Substrates
6-phospho-D-gluconate; NAD+; NADP+

Products
6-phospho-2-dehydro-D-gluconate; NADH; NADPH; H+

Pathways
Pentose phosphate pathway (map00030)
Glutathione metabolism (map00480)
Metabolic pathways (map01100)
Microbial metabolism in diverse environments (map01120)

Orthologs
phosphogluconate 2-dehydrogenase (K00032)

History
EC 1.1.1.43 created 1961

References
FRAMPTON EW and WOOD WA. Carbohydrate oxidation by Pseudomonas fluorescens VI. Conversion of 2-keto-6-phosphogluconate to pyruvate. J Biol Chem 236:2571-7 (1961) PMID:13894458
